Molecular regulation of autophagy
Autophagy in lung disease pathogenesis and therapeutics. Stefan W. Ryter, et al. Redox Biol. 2015 Apr;4:215-225. PMC4803789, Fig. 2

Molecular regulation of autophagy. Autophagy responds to negative regulation by growth factor stimuli that regulate the Class I phosphatidylinositol-3-kinase (PI3K/AKT) pathway, which upregulates the mTOR pathway. mTOR resides in a macromolecular complex (mTORC1): this multi-protein complex is activated by nutrient associated signals including amino acids and growth factors, and negatively regulates autophagy by interacting with the ULK1 complex. Autophagy also responds to regulation by depletion of cellular energy charge through the increased activity of the 5′-adenosine monophosphate (AMP)-activated protein kinase (AMPK). In response to elevated AMP levels, AMPK inactivates mTORC1 and activates ULK1, which can activate Beclin1 and promote the trafficking of mATG9. The initiation of autophagosome formation is also regulated by the autophagy protein Beclin 1 (Atg6). Beclin 1 associates with a macromolecular complex that includes hVps34, a class III phosphatidylinositol-3 kinase (PI3KC3), p150, and ATG14L. The Beclin1 complex produces PI3P which recruits assessory factors in autophagosome formation, including WIPI2. Autophagosome elongation requires two ubiquitin-like conjugation systems, the ATG5-12 conjugation system, and the ATG8 (LC3) conjugation system. Autophagy protein LC3-II remains associated with the maturing autophagosome.

Candidate Homo sapiens genes, from OCR of the figure and alias matching: BCL2, ATG12, ATG7, ATG10, ATG5, ATG4B, ATG3, UVRAG, WIPI2, ULK1, ATG16L1, ATG13, ATG101
